Organism: Mus musculus
Source: PhosphoSitePlus regulatory sites

Modified sites with a known effect (1):
- K295 acetylation: QEELNKTkPIWTRNP | domain HSP90 | function: molecular association, regulation; intracellular localization | protein binding: FKBP5 (induced); FKBP4 (disrupted) | note: inhibits GR nuclear translocation | PMID 25442004

Protein: Hsp90aa1 (heat shock protein 90, alpha (cytosolic), class A member 1)
Protein type: Chaperone; Heat shock protein
UniProt: P07901
